CmbR regulon
Streptococcus pneumoniae TIGR4, RegPrecise 3

Biological process: Cysteine metabolism
Effector: O-acetyl-L-serine
Regulator family: LysR
Regulator locus tag: SP_0927
Regulog: CmbR - Streptococcaceae
Regulator type: Transcription factor
Regulation mode: repressor (activator)
Size: 11 genes in 7 operons
Method: comparative genomics reconstruction; positions are relative to the first gene's start codon

Regulated operons:
- str1582-str1581-str1580. Site: GCAATAAAAAATAGATATTAT at -140 (score 4.4). Genes: str1582 (SP_0711): Predicted polar amino acid ABC transporter, permease protein 1; str1581 (SP_0710): Predicted polar amino acid ABC transporter, permease protein 2; str1580 (SP_0709): Predicted polar amino acid ABC transporter, ATP-binding protein.
- metE-metF. Site: CTTATAAGAATTACTAATAAC at -218 (score 4.9). Genes: metE (SP_0585): 5-methyltetrahydropteroyltriglutamate--homocysteine methyltransferase (EC 2.1.1.14); metF (SP_0586): 5,10-methylenetetrahydrofolate reductase (EC 1.5.1.20).
- gshT. Site: ATGATTAAGTTTTTCTATCAC at -100 (score 4.9). Genes: gshT (SP_0620): Predicted glutathione ABC transporter, substrate-binding protein.
- tcyB-tcyC. Sites: GAAATAGTTTTTATCTATCTC at -164 (score 4.3); TTGATAGATAAAATATATAAC at -142 (score 5.2). Genes: tcyB (SP_1461): Cystine ABC transporter, permease protein; tcyC (SP_1460): Cystine ABC transporter, ATP-binding protein.
- gshT. Site: CCCATAAAAAAAACTTATCAC at -99 (score 5.3). Genes: gshT (SP_0148): Predicted glutathione ABC transporter, substrate-binding protein.
- yvdE. Site: TCCATAAAAAATGTTTATCAC at -64 (score 5.2). Genes: yvdE (SP_2072): Predicted glutamine amidotransferase, class I.
- metA. Site: GATATAAAAATAGACTATAAC at -145 (score 4.6). Genes: metA (SP_1576): Homoserine O-succinyltransferase (EC 2.3.1.46).
